Neurotransmitter disorders
Homo sapiens pathway, WikiPathways WP4220
Classified as: dopamine beta-hydroxylase deficiency; neurotransmitter metabolic pathway; Parkinsonism; Segawa syndrome pathway; dystonia; tryptophan degradation pathway; dopamine degradation pathway; serotonin biosynthetic pathway; dopamine metabolic pathway; aromatic L-amino acid decarboxylase deficiency; tyrosine degradation pathway; tyrosine metabolic pathway; dopamine beta-hydroxylase deficiency pathway; Brunner Syndrome; epinephrine metabolic pathway; epinephrine degradation pathway; dopamine biosynthetic pathway; epinephrine biosynthetic pathway; serotonin metabolic pathway; aromatic L-amino acid decarboxylase deficiency pathway; tryptophan metabolic pathway

Neurotransmitters are chemical messengers which mediate, amplify, or modulate synaptic transmissions between neurons, meaning that many are involved in primary brain functions such as movement, pain threshold, memory, and so on. The are various disorders associated with neurotransmitter dysfunction, which may also be caused by defects in the neurotransmitter transporters. This pathway describes various defects including deficiencies of tyrosine hydrolyse (TH), aromatic l-amino acid decarboxylase (AADC), dopamine Beta-Hydroxylase (DBH), monoamine oxidase A, as well as the heredity dopamine transporter syndrome and the brain dopamine-serotonin vesicular transporter (VMAT2) disease. 

This pathway was inspired by Edition 5, Chapter 19 of the book of Blau (ISBN 9783030677268) (Ed.4 Chapter 31).

Steps of the pathway (the order is not curated; it follows the arrows of the diagram):
1. Norepinephrine [cytosol] is linked to Norepinephrine (catalysed by SLC18A2; Transport from cytosol to synaptic vesicles)
2. Norepinephrine => Epinephrine (catalysed by PNMT; PMID 30372766)
3. Norepinephrine => Normetanephrine (catalysed by COMT; PMID 30372766)
4. Epinephrine => Metanephrine (catalysed by COMT; PMID 30372766)
5. Metanephrine => Vanillylmandelic acid (catalysed by MAOA; PMID 30372766)
6. Normetanephrine => 3-methoxy- 4-hydroxyphenylglycol (catalysed by MAOA; PMID 30372766)
7. BH4 => qBH2 + [Biosynthesis and regeneration of tetrahydrobiopterin and catabolism of phenylalanine] ("During the hydroxylation of tyrosine, tryptophan, and phenylalanine, BH4 is converted to Q-BH2 which can be reduced to BH4 by DHPR. Q-BH2 is rearranged rapidly to the more stable 7,8-BH2 isomer which does not serve as a substrate for DHPR" [PMID:6572916]; PMID 6572916, 21550412)
8. L-Tyrosine => L-Dopa (catalysed by TH:BH4 complex; linked disease: Tyrosine hydroxylase deficiency; Rhea 18202; PMID 30372766)
9. L-Dopa => 3-O-methyldopa (PMID 30372766)
10. L-Dopa => Dopamine (catalysed by AADC (DDC):PLP complex; linked disease: Aromatic L-amino acid decarboxylase deficiency; Rhea 12273; PMID 30372766)
11. 3-O-methyldopa => Vanillactic acid (PMID 30372766)
12. Dopamine => Norepinephrine (catalysed by DBH; linked disease: Dopamine beta- hydroxylase deficiency; Rhea 19118; PMID 30372766)
13. Dopamine is linked to Dopamine [cytosol] (catalysed by SLC6A3 [cytosol]; linked disease: Dopamine transporter deficiency; Transport from synaptic cleft to cytosol)
14. Dopamine => 3-Methoxytyramine
15. Dopamine => Dihydroxyphenylacetic acid (catalysed by MAOA; linked disease: Monoamine oxidase A deficiency; PMID 30372766)
16. Dopamine -> [Biosynthesis and regeneration of tetrahydrobiopterin and catabolism of phenylalanine] (dashed line)
17. Dopamine [cytosol] is linked to Dopamine (catalysed by SLC18A2; linked disease: Dopamine- serotonin vesicular transport defect; Transport from cytosol to synaptic vesicles)
18. 3-Methoxytyramine => Homovanillic acid (catalysed by MAOA; dashed line; Several steps involved)
19. Dihydroxyphenylacetic acid => Homovanillic acid (catalysed by COMT; PMID 30372766)
20. L-Tryptophan => 5-Hydroxytryptophan (catalysed by TPH, TPH1, TPH2; PMID 30372766)
21. 5-Hydroxytryptophan => Serotonin (catalysed by AADC (DDC):PLP complex; linked disease: Aromatic L-amino acid decarboxylase deficiency; Rhea 18534; not found in Rhea; PMID 30372766)
22. Serotonin -> [Biosynthesis and regeneration of tetrahydrobiopterin and catabolism of phenylalanine] (dashed line)
23. Serotonin => 5-HIAL (catalysed by MAOA; linked disease: Monoamine oxidase A deficiency; PMID 30372766)
24. Serotonin -> melatonin (dashed line; Several steps involved)
25. 5-HIAL => 5-Hydroxyindoleacetic acid (catalysed by Aldehyde dehydrogenase; PMID 30372766)
26. BH4 => qBH2 ("During the hydroxylation of tyrosine, tryptophan, and phenylalanine, BH4 is converted to Q-BH2 which can be reduced to BH4 by DHPR. Q-BH2 is rearranged rapidly to the more stable 7,8-BH2 isomer which does not serve as a substrate for DHPR" [PMID:6572916]; PMID 6572916, 21550412)
27. Serotonin [cytosol] is linked to Serotonin (catalysed by SLC18A2 [cytosol]; linked disease: Dopamine- serotonin vesicular transport defect; Transport from cytosol to synaptic vesicles)

Gene products (10): DBH, SLC6A3, SLC18A2, PNMT, TH, MAOA, DDC, TPH1, TPH2, COMT

Small molecules: melatonin, Dihydroxyphenylacetic acid, 5-HIAL, Vanillylmandelic acid, Epinephrine, 3-methoxy- 4-hydroxyphenylglycol, Norepinephrine, Dopamine, L-Tyrosine, Serotonin, Normetanephrine, Metanephrine, Vanillactic acid, Homovanillic acid, L-Tryptophan, 5-Hydroxytryptophan, 5-Hydroxyindoleacetic acid, 3-O-methyldopa, 3-Methoxytyramine, L-Dopa, PLP, BH4, qBH2

Linked pathways: Biosynthesis and regeneration of tetrahydrobiopterin and catabolism of phenylalanine
Diagram labels: Legend; Cytosol; Disease; Metabolite; Biomarker; Protein; Pathway; Conversion; Several steps involved; Stimulation; Catalysis; Connection to disease
Notes on components:
- 5-HIAL: AKA 5-hydroxyindoleacetaldehyde
- 3-methoxy- 4-hydroxyphenylglycol: AKA MHPG, MOPG
- DBH: AKA Dopamine beta-hydrocylase
- DBH: Located membrane-bound and intra-vesicular [PMID: 30372766]
- PNMT: AKA Phenylethanolamine N-methyltransferase
- TH: AKA Tyrosine 3-mono oxygenase, TYH
- MAOA: AKA Monoamine oxidase A
- AADC (DDC): AKA Aromatic L-amino acid decarboxylase, DCC
- TPH: AKA Tryptophan hydroxylase
- TPH1: AKA Tryptophan hydroxylase
- TPH1: Expressed in skin, gut and pineal gland (tissues where serotonint is expressed), and also in the CNS.
- TPH2: AKA Tryptophan hydroxylase
- TPH2: Expressed in neuronal cells, and the predominant isoform of the Central Nervous System (CNS).
- PLP: AKA Pyridoxal phosphate, cofactor
- BH4: AKA tetrahydropterin, cofactor
- qBH2: AKA tetrahydropterin, cofactor
- COMT: AKA Catechol-O- metyltransferase
References:
- Nenad Blau et al. (2014) Physician's Guide to the Diagnosis, Treatment, and Follow-Up of Inherited Metabolic Diseases Springer-Verlag Berlin Heidelberg. ISBN 9783642403361
- Heiko Brennenstuhl et al. (2019) Inherited Disorders of Neurotransmitters: Classification and Practical Approaches for Diagnosis and Treatment Neuropediatrics .. PMID 30372766
- Mark J Crabtree et al. (2011) Synthesis and recycling of tetrahydrobiopterin in endothelial function and vascular disease Nitric Oxide. PMID 21550412
- C A Nichol et al. (1983) Biosynthesis of tetrahydrobiopterin by de novo and salvage pathways in adrenal medulla extracts, mammalian cell cultures, and rat brain in vivo Proc Natl Acad Sci U S A .. PMID 6572916